Caption: Model of production and uptake of siderophores by C. violaceum and their importance to bacterial virulence. C. violaceum produces at least two putative siderophores (chromobactin and viobactin) assembled by the NRPSs CbaF and VbaF from the common precursor 2,3-DHB (complete pathway for 2,3-DHB synthesis is indicated). These siderophores are exported into the extracellular milieu, bound to Fe3+, and taken up by the TBDRs CbuA and VbuA, allowing bacteria to overcome the iron limitation imposed by the host. The absence of both siderophores decreased the bacterial virulence by imposing iron starvation. The inability to take up both siderophores caused extracellular siderophore accumulation in the host, inhibition of the NET production by neutrophils, and robust reduction of virulence (events indicated by heavy red “x”). Question marks indicate siderophore transporters yet unknown.
Paper: Production and Uptake of Distinct Endogenous Catecholate-Type Siderophores Are Required for Iron Acquisition and Virulence in Chromobacterium violaceum. Bianca Bontempi Batista, et al. Infect Immun. 2019 Dec;87(12):e00577-19. PMC6867865, FIG 6
Pathway figure: Production and uptake of siderophores by C
